# Monoacylglycero-3-phosphate

SwissLipids class SLM:000055199.
Abbreviation: LPA
Synonyms: Lysophosphatidate
Parent class: Glycerophosphates
Formula: C4H6O7PR
SMILES: [O-]P([O-])(=O)OCC(CO[*])O[*]
ChEBI: CHEBI:78172
Subclasses: 1-acylglycero-3-phosphate; 2-acylglycero-3-phosphate
Lipid structures in the class: 129